Tfap4: innate immunity interactions
Curated in InnateDB. Organism: Mus musculus.

- Zfp322a interacts with Tfap4 (physical association; Tfap4 dna). chromatin immunoprecipitation array, embryonic stem cell line, PMID 24550733